A KEGG ortholog group

## Pathways
- Neuroactive ligand-receptor interaction (map04080)
- Vascular smooth muscle contraction (map04270)

## Diseases
- Lymphatic malformation (H00535)

## Functional classification
- KEGG Orthology (KO) > Brite Hierarchies > Protein families: signaling and cellular processes > G protein-coupled receptors
- G protein-coupled receptors > Secretin receptor family > Calcium-regulating peptide > Calcitonin

Name of this ortholog: calcitonin receptor-like
KEGG ortholog K04577
Symbol: CALCRL

## Genes in model organisms
- Homo sapiens (human): CALCRL
- Mus musculus (house mouse): Calcrl
- Drosophila melanogaster (fruit fly): Dh31-R
- Rattus norvegicus (rat): Calcrl
- Danio rerio (zebrafish): calcrl2, calcrla, calcrlb

## Cross-references
- GO: 0004948
- TC: 9.A.14.4.12

## References
- Aiyar N et al. A cDNA encoding the calcitonin gene-related peptide type 1 receptor. J Biol Chem 271:11325-9 (1996) PMID:8626685
